Imidapril hydrochloride (JP18)
KEGG drug D01549
Also called: Tanatril (TN)

Properties:
* Formula: C20H27N3O6. HCl
* Exact mass: 441.1667
* Mol weight: 441.9058

Efficacy:
* Antihypertensive, Angiotensin-converting enzyme inhibitor

Targets:
* ACE (CD143)

Pathways of the targets:
* Renin-angiotensin system (hsa04614)

Interactions:
* Drug interaction

Class:
* Cardiovascular agent
* DG01925  Renin-angiotensin system inhibitor
* DG01501  Angiotensin-converting enzyme inhibitor
* DG03231  Antihypertensive
* DG01501  Angiotensin-converting enzyme inhibitor

Classification:
* Anatomical Therapeutic Chemical (ATC) classification > C CARDIOVASCULAR SYSTEM > C09 AGENTS ACTING ON THE RENIN-ANGIOTENSIN SYSTEM > C09A ACE INHIBITORS, PLAIN > C09AA ACE inhibitors, plain > C09AA16 Imidapril
* Therapeutic category of drugs in Japan > 2  Agents affecting individual organs > 21  Cardiovascular agents > 214  Antihypertensives > 2144  Angiotensin converting enzyme inhibitors
* Drug groups > Cardiovascular agent > DG01925  Renin-angiotensin system inhibitor > DG01501  Angiotensin-converting enzyme inhibitor > DG00347  Imidapril
* Drug groups > Cardiovascular agent > DG03231  Antihypertensive > DG01501  Angiotensin-converting enzyme inhibitor > DG00347  Imidapril
* Drug classes > Cardiovascular agent > DG01501  Angiotensin-converting enzyme inhibitor
* Drug classes > Cardiovascular agent > DG03231  Antihypertensive
* Target-based classification of drugs > Enzymes > Hydrolases (EC3) > Peptidyl-dipeptidases > ACE (CD143)
* Drugs listed in the Japanese Pharmacopoeia > Chemicals

Comment:
* Active form of prodrug: Imidaprilat
* Therapeutic category: 2144
* ATC code: C09AA16
* Chemical structure group: DG00347
* Product (DG00347): D01549<JP>

Cross-references:
* CAS: 89396-94-1
* PubChem: 7848612
* ChEBI: 31691
* LigandBox: D01549
* NIKKAJI: J427.891G
